Reaction: cis-1,2-Cyclohexanediol + NAD+ <=> 2-Hydroxycyclohexan-1-one + NADH
KEGG reaction R06621

Equation
cis-1,2-Cyclohexanediol + NAD+ <=> 2-Hydroxycyclohexan-1-one + NADH

Compounds
  NAD+ (C00003, C21H28N7O14P2)
  NADH (C00004, C21H29N7O14P2)
  2-Hydroxycyclohexan-1-one (C01147, C6H10O2)
  cis-1,2-Cyclohexanediol (C12313, C6H12O2)

Substrate-product pairs
  NAD+ / NADH (RC00001)
  2-Hydroxycyclohexan-1-one / cis-1,2-Cyclohexanediol (RC00154)

Pathways
  Caprolactam degradation (map00930)
  Microbial metabolism in diverse environments (map01120)

Enzymes
  cyclohexane-1,2-diol dehydrogenase (EC 1.1.1.174)
